Ortholog: nonribosomal peptide synthetase CepA
KEGG ortholog K16428
Symbol: cepA

## Pathways
- Biosynthesis of vancomycin group antibiotics (map01055)

## Functional classification
- KEGG Orthology (KO) > Brite Hierarchies > Protein families: metabolism > Polyketide biosynthesis proteins
- Polyketide biosynthesis proteins > Nonribosomal peptide synthetase (NRPS) > Linear NRPS > Vancomycin synthetase

## References
- Xu L et al. Complete genome sequence and comparative genomic analyses of the vancomycin-producing Amycolatopsis orientalis. BMC Genomics 15:363 (2014) doi:10.1186/1471-2164-15-363
